Reaction: butanoyl-CoA (MNXM1104300) + 2-butenoic acid (MNXM1107966) + 3 H(+) (MNXM1) = but-2-enoyl-CoA (MNXM1363935) + butanoate (MNXM458)
Mass and charge balanced.
Compounds:
- butanoyl-CoA (MNXM1104300; chebi:57371), C25H38N7O17P3S, charge -4, SMILES CCCC(=O)SCCNC(=O)CCNC(=O)[C@H](O)C(C)(C)COP(=O)([O-])OP(=O)([O-])OC[C@H]1O[C@@H](N2C=NC3=C2N=CN=C3N)[C@H](O)[C@@H]1OP(=O)([O-])[O-]
- 2-butenoic acid (MNXM1107966; chebi:17217), C4H6O2, charge 0, SMILES CC=CC(=O)O
- H(+) (MNXM1; mnx:PROTON), H, charge 1, SMILES [H+]
- but-2-enoyl-CoA (MNXM1363935; chebi:36926), C25H40N7O17P3S, charge 0, SMILES CC=CC(=O)SCCNC(=O)CCNC(=O)[C@H](O)C(C)(C)COP(=O)(O)OP(=O)(O)OC[C@H]1O[C@@H](N2C=NC3=C2N=CN=C3N)[C@H](O)[C@@H]1OP(=O)(O)O
- butanoate (MNXM458; chebi:17968), C4H7O2, charge -1, SMILES CCCC(=O)[O-]

The same reaction in each source database:
- SABIO-RK: Butanoyl-CoA + 2-Butenoate = Butanoate + Crotonoyl-CoA

Names: butyrate--acetoacetate CoA-transferase
EC numbers: 2.8.3.9 (butyrate--acetoacetate CoA-transferase)
Source identifiers: SABIO-RK 11123
MetaNetX MNXR130272
